Clofenapate
Rattus norvegicus, Comparative Toxicogenomics Database, MeSH D002992

Clofenapate results in increased expression of mRNA:
- Acox1, Clu, Cyp3a23-3a1, Cyp4a1, Ehhadh, Fth1, Gsta2, Mgmt, Odc1, Tf (PMID 12971794)

Clofenapate results in decreased expression of mRNA:
- Rgn (PMID 12971794)
